Graphical summary of the compensatory pathways activated upon treatment
Induction of Multiple Alternative Mitogenic Signaling Pathways Accompanies the Emergence of Drug-Tolerant Cancer Cells. Frank V. Celeste, et al. Cancers (Basel). 2024 Mar;16(5). PMC10930612, F8

Graphical summary of the compensatory pathways activated upon treatment. Four pathways are activated during the development of drug tolerance in both PC9 lung cancer cells and SKMEL28 melanoma cells: IGFR1, YAP, STAT3, and PLC/PKC. The mTOR pathway is down-regulated in drug-tolerant cells

Automatic matches of the figure's words to Homo sapiens gene names (unchecked): YAP1, FCGR1A, FCGR1BP, FCGR1CP, STAT3, MTOR, HSPG2, PLCE1, PLCZ1, PLCB1, PLCB2, PLCB3, PLCB4, PLCD1, PLCD3, PLCD4, PLCG1, PLCG2, PRRT2, PRKCA, PRKCB, PRKCD, PRKCE, PRKCG, PRKCH, PRKCI, PRKCQ, PRKCZ, PRKD3
